Curated chemical-gene interactions, Comparative Toxicogenomics Database
Organism: Mus musculus

The compound results in increased expression of:
- Hoxa1 (PMID 26820057)

Effects on cell and tissue processes:
- the compound results in increased positive regulation of retinoic acid receptor signaling pathway, in Embryo, Mammalian, Fibroblasts, Cell Line (PMID 26820057)

Compound: 3-(4-dimethylaminobenzylidene)-1,3-dihydroindol-2-one (MeSH C549541)
